A logical model (Homo sapiens)

- BLVRA:Zn2+_complex: level 1 if sa150 = 1; otherwise 0
   inputs: BLVRA_rna (activates)
- BACH1/Maf_complex: level 1 if sa5 = 1 and sa44 = 1; otherwise 0
   inputs: MAF (activates), BACH1 (activates)
   PMID 28082120
   https://www.sciencedirect.com/science/article/pii/S0002944016305326
- SUGT1:HSP90AB1_complex: level 1 if csa72 = 1; otherwise 0
   inputs: NLRP3:SUGT1:HSP90_complex (activates)
   Reactome ID: R-HSA-874087.2
- Ferritin_complex: level 1 if sa145 = 1 or sa144 = 1; otherwise 0
   inputs: FTL_rna (activates), FTH1_rna (activates)
- Thioredoxin:TXNIP_complex: level 1 if sa363 = 1 and sa364 = 1; otherwise 0
   inputs: TXNIP (activates), TXN_cell (sa364) (activates)
   Reactome ID: R-HSA-1250264.2
- Neddylated_space_CUL3:RBX1_complex: level 1 if csa19 = 1; otherwise 0
   inputs: CUL3:RBX1_complex (activates)
   PMID 31692987, PMID 20486766
- CASP1(120-197):CASP1(317-404)_complex: level 1 if sa384 = 1 and sa383 = 1; otherwise 0
   inputs: CASP1_cell (sa384) (activates), CASP1_cell (sa383) (activates)
   Reactome ID: R-HSA-448673.1
- Ubiquitin_space_Ligase_space_Complex_complex_cell (csa32): level 1 if csa10 = 1; otherwise 0
   inputs: Ubiquitin_space_Ligase_space_Complex_complex_cell (csa10) (activates)
- TFRC:holoTF_complex_cell: level 1 if sa217 = 1 and csa23 = 1; otherwise 0
   inputs: TFRC (activates), holoTF_complex (activates)
   Reactome ID: R-HSA-917987.1
- NLRP3_space_oligomer:ASC:Caspase1_complex: level 1 if csa81 = 1 and sa376 = 1; otherwise 0
   inputs: NLRP3_space_oligomer:ASC_complex (activates), CASP1_cell (sa376) (activates)
   Reactome ID: R-HSA-844612.2
- TXNIP:NLRP3_complex: level 1 if sa363 = 1 and sa525 = 1; otherwise 0
   inputs: TXNIP (activates), NLRP3_cell (activates)
   https://identifiers.org/reactome:R-HSA-1250272.3
- ALB/BIL_complex: level 1 if sa38 = 1 and sa40 = 1; otherwise 0
   inputs: Bilirubin_simple_molecule_default_compartment (activates), ALB (activates)
   Reactome ID: R-HSA-9661432.1
- holoTF_complex: level 1 if sa138 = 1 and sa214 = 1; otherwise 0
   inputs: Fe3+_ion_default_compartment (activates), Transferrin (activates)
   Reactome ID: R-HSA-917888.2
- Ubiquitin_space_Ligase_space_Complex_complex_cell (csa10): level 1 if csa8 = 1; otherwise 0
   inputs: Ubiquitin_space_Ligase_space_Complex_complex_cell (csa8) (activates)
   PMID 15572695, PMID 31692987, PMID 20486766
   https://www.ncbi.nlm.nih.gov/pmc/articles/PMC2966484/figure/f5/
- Ubiquitin_space_Ligase_space_Complex_complex_cell (csa8): level 1 if sa89 = 1 and csa20 = 1; otherwise 0
   inputs: E2_ubiquitinated (activates), Ubiquitin_space_Ligase_space_Complex_complex_cell (csa20) (activates)
   PMID 15572695, PMID 31692987, PMID 20486766
- NLRP3:SUGT1:HSP90_complex: level 1 if csa73 = 1 and sa525 = 1; otherwise 0
   inputs: SUGT1:HSP90AB1_complex (activates), NLRP3_cell (activates)
   Reactome ID: R-HSA-873951.2
- Ubiquitin_space_Ligase_space_Complex_complex_cell (csa20): level 1 if csa6 = 1 and csa7 = 1 and sa189 = 0; otherwise 0
   inputs: Neddylated_space_CUL3:RBX1_complex (activates), NRF2:KEAP1_complex (activates), CAND1 (inhibits)
   PMID 15572695, PMID 31692987, PMID 16449638, PMID 20486766
- SLC40A1:CP:Cu2+_complex: level 1 if sa140 = 1; otherwise 0
   inputs: SLC40A1_rna (activates)
- Pyrin_space_trimer:ASC_complex: level 1 if sa375 = 1 and csa85 = 1; otherwise 0
   inputs: ASC (activates), Pyrin_space_trimer_complex (activates)
   Reactome ID: R-HSA-877361.2
- NH4+_ion: level 1 if sa101 = 1 and sa106 = 1 and csa15 = 1; otherwise 0
   inputs: PBG_simple_molecule (activates), H2O_simple_molecule_cell (activates), HMBS:DIPY_complex (activates)
   Reactome ID: R-HSA-189406.2
- CASP1_cell (sa384): level 1 if csa78 = 1 and sa381 = 1; otherwise 0
   inputs: NLRP3_space_oligomer:ASC:Caspase1_complex (activates), CTSG (activates)
   Reactome ID: R-HSA-448678.3
- CASP1_cell (sa385): level 1 if csa78 = 1 and sa381 = 1; otherwise 0
   inputs: NLRP3_space_oligomer:ASC:Caspase1_complex (activates), CTSG (activates)
   Reactome ID: R-HSA-448678.3
- COPRO3_simple_molecule_cell: level 1 if sa111 = 1 and sa114 = 1; otherwise 0
   inputs: URO3_simple_molecule (activates), UROD (activates)
   Reactome ID: R-HSA-189425.1
- IL-1B_cell: level 1 if sa462 = 1 and csa93 = 1; otherwise 0
   inputs: proIL-1B_cell (sa462) (activates), Caspase-1_space_Tetramer_complex (activates)
   Reactome ID: R-HSA-448703.4
- H2O_simple_molecule_cell: level 1 if sa72 = 1 and csa14 = 1 or sa21 = 1 and sa24 = 1 and sa33 = 1 and sa168 = 1; otherwise 0
   inputs: dALA_simple_molecule_cell (activates), ALAD:Zn2+_complex (activates), Heme_simple_molecule_cell (activates), O2_simple_molecule_cell (activates), NADPH_simple_molecule (activates), HMOX1_cell_active (activates)
   Reactome ID: R-HSA-189439.2 Reactome ID: R-HSA-189398.2
- PBG_simple_molecule: level 1 if sa72 = 1 and csa14 = 1; otherwise 0
   inputs: dALA_simple_molecule_cell (activates), ALAD:Zn2+_complex (activates)
   Reactome ID: R-HSA-189439.2
- Fe2+_ion_default_compartment: level 1 if sa138 = 1 and sa195 = 1 and csa13 = 1 or sa240 = 1 and csa22 = 1 or sa240 = 1 and csa12 = 1; otherwise 0
   inputs: Fe3+_ion_default_compartment (activates), e-_ion_default_compartment (activates), CYBRD1:Heme_complex (activates), Fe2+_ion_cell (activates), SLC40A1:HEPH:Cu2+_complex (activates), SLC40A1:CP:Cu2+_complex (activates)
   Reactome ID: R-HSA-917805.3 Reactome ID: R-HSA-442368.2 Reactome ID: R-HSA-904830.1
- CO_simple_molecule: level 1 if sa21 = 1 and sa24 = 1 and sa33 = 1 and sa168 = 1; otherwise 0
   inputs: Heme_simple_molecule_cell (activates), O2_simple_molecule_cell (activates), NADPH_simple_molecule (activates), HMOX1_cell_active (activates)
   Reactome ID: R-HSA-189398.2
- Heme_simple_molecule_mitochondrial_space_matrix: level 1 if sa54 = 1 and sa55 = 1 and sa53 = 1 and sa56 = 0; otherwise 0
   inputs: PRIN9_simple_molecule_mitochondrial_space_matrix (activates), Fe2+_ion_mitochondrial_space_matrix (activates), FECH (activates), Pb2+_ion (inhibits)
   Reactome ID: R-HSA-189465.2
- ADP_simple_molecule: level 1 if sa21 = 1 and sa203 = 1 and sa106 = 1 and sa198 = 1; otherwise 0
   inputs: Heme_simple_molecule_cell (activates), ATP_simple_molecule (activates), H2O_simple_molecule_cell (activates), ABCG2 (activates)
   Reactome ID: R-HSA-917979.2
- PPGEN9_simple_molecule: level 1 if sa115 = 1 and sa124 = 1 and sa118 = 1; otherwise 0
   inputs: COPRO3_simple_molecule_mitochondrion (activates), O2_simple_molecule_mitochondrion (activates), CPOX (activates)
   Reactome ID: R-HSA-189421.1
- Heme_simple_molecule_cell: level 1 if sa23 = 1 and sa30 = 1; otherwise 0
   inputs: Heme_simple_molecule_mitochondrial_space_matrix (activates), FLVCR1-2 (activates)
   Reactome ID: R-HSA-9661408.1
- HMOX1_cell_active: level 1 if sa29 = 1 and sa169 = 1; otherwise 0
   inputs: HMOX1_cell (activates), ORF3a (activates)
   Could not find this site in identifiers.org. This interaction is described in the Gordon et.al. preprint. https://www.biorxiv.org/content/10.1101/2020.03.22.002386v3
- FTH1_rna: level 1 if sa43 = 1; otherwise 0
   inputs: NRF2_phosphorylated_nucleus (activates)
   PMID 30692038
- NLRP3_rna: level 1 if csa101 = 1; otherwise 0
   inputs: Nf-KB_space_Complex_complex (activates)
   https://identifiers.org/reactome:R-HSA-9603905.2
- dALA_simple_molecule_mitochondrial_space_matrix: level 1 if sa65 = 1 and sa68 = 1 and sa57 = 1 and csa5 = 1 and sa23 = 0 and sa20 = 0; otherwise 0
   inputs: SUCC-CoA_simple_molecule (activates), Gly_simple_molecule (activates), H+_ion_mitochondrial_space_matrix (activates), ALAS1:ALAS2_complex (activates), Heme_simple_molecule_mitochondrial_space_matrix (inhibits), Panhematin_drug (inhibits)
   PMID 25446301
   Reactome ID: R-HSA-189442.3
- CO2_simple_molecule_mitochondrial_space_matrix: level 1 if sa65 = 1 and sa68 = 1 and sa57 = 1 and csa5 = 1 and sa23 = 0 and sa20 = 0; otherwise 0
   inputs: SUCC-CoA_simple_molecule (activates), Gly_simple_molecule (activates), H+_ion_mitochondrial_space_matrix (activates), ALAS1:ALAS2_complex (activates), Heme_simple_molecule_mitochondrial_space_matrix (inhibits), Panhematin_drug (inhibits)
   PMID 25446301
   Reactome ID: R-HSA-189442.3
- NADP+_simple_molecule: level 1 if sa21 = 1 and sa24 = 1 and sa33 = 1 and sa168 = 1 or (sa36 = 1 or csa21 = 1) and sa22 = 1 and sa33 = 1; otherwise 0
   inputs: Heme_simple_molecule_cell (activates), O2_simple_molecule_cell (activates), NADPH_simple_molecule (activates), HMOX1_cell_active (activates), Biliverdin_simple_molecule (activates), BLVRB (activates), BLVRA:Zn2+_complex (activates)
   Reactome ID: R-HSA-189398.2 Reactome ID: R-HSA-189384.4
- Fe2+_ion_endosome: level 1 if sa229 = 1 and sa242 = 1 and sa243 = 1; otherwise 0
   inputs: Fe3+_ion_endosome (activates), e-_ion_endosome (activates), STEAP3 (activates)
   Reactome ID: R-HSA-917811.1
- HMBL_simple_molecule: level 1 if sa101 = 1 and sa106 = 1 and csa15 = 1; otherwise 0
   inputs: PBG_simple_molecule (activates), H2O_simple_molecule_cell (activates), HMBS:DIPY_complex (activates)
   Reactome ID: R-HSA-189406.2
- CO2_simple_molecule_mitochondrion: level 1 if sa115 = 1 and sa124 = 1 and sa118 = 1; otherwise 0
   inputs: COPRO3_simple_molecule_mitochondrion (activates), O2_simple_molecule_mitochondrion (activates), CPOX (activates)
   Reactome ID: R-HSA-189421.1
- Pi_simple_molecule: level 1 if sa21 = 1 and sa203 = 1 and sa106 = 1 and sa198 = 1; otherwise 0
   inputs: Heme_simple_molecule_cell (activates), ATP_simple_molecule (activates), H2O_simple_molecule_cell (activates), ABCG2 (activates)
   Reactome ID: R-HSA-917979.2
- TFRC: level 1 if csa31 = 1; otherwise 0
   inputs: TFRC:TF_complex_cell (activates)
   Reactome ID: R-HSA-917839.1
- BLVRB: level 1 if sa151 = 1; otherwise 0
   inputs: BLVRB_rna (activates)
- Reactive_space_Oxygen_space_Species_simple_molecule: level 1 if sa31 = 0 or sa240 = 1; otherwise 0
   inputs: CO_simple_molecule (inhibits), Fe2+_ion_cell (activates)
   PMID 25770182, PMID 28356568, PMID 30692038, PMID 26794443
- BLVRB_rna: level 1 if sa43 = 1; otherwise 0
   inputs: NRF2_phosphorylated_nucleus (activates)
   PMID 30692038
- Fe3+_ion_endosome: level 1 if csa29 = 1; otherwise 0
   inputs: TFRC:holoTF_complex_endosome (activates)
   Reactome ID: R-HSA-917835.1
- proIL-1B_cell (sa460): level 1 if sa462 = 1 and csa93 = 1; otherwise 0
   inputs: proIL-1B_cell (sa462) (activates), Caspase-1_space_Tetramer_complex (activates)
   Reactome ID: R-HSA-448703.4
- COPRO3_simple_molecule_mitochondrion: level 1 if sa113 = 1; otherwise 0
   inputs: COPRO3_simple_molecule_cell (activates)
   Reactome ID: R-HSA-189467.2
- H+_ion_mitochondrial_space_matrix: level 1 if sa54 = 1 and sa55 = 1 and sa53 = 1 and sa56 = 0; otherwise 0
   inputs: PRIN9_simple_molecule_mitochondrial_space_matrix (activates), Fe2+_ion_mitochondrial_space_matrix (activates), FECH (activates), Pb2+_ion (inhibits)
   Reactome ID: R-HSA-189465.2
- Bilirubin_simple_molecule_cell: level 1 if (sa36 = 1 or csa21 = 1) and sa22 = 1 and sa33 = 1; otherwise 0
   inputs: Biliverdin_simple_molecule (activates), NADPH_simple_molecule (activates), BLVRB (activates), BLVRA:Zn2+_complex (activates)
   Reactome ID: R-HSA-189384.4
- TXNIP: level 1 if csa69 = 1 and sa524 = 1; otherwise 0
   inputs: Thioredoxin:TXNIP_complex (activates), Reactive_space_Oxygen_space_Species_simple_molecule (activates)
   Reactome ID: R-HSA-1250253.2
- PRIN9_simple_molecule_mitochondrion: level 1 if sa116 = 1 and sa124 = 1 and csa17 = 1; otherwise 0
   inputs: PPGEN9_simple_molecule (activates), O2_simple_molecule_mitochondrion (activates), PPO:FAD_complex (activates)
   Reactome ID: R-HSA-189423.1
- HMOX1_cell: level 1 if sa50 = 1; otherwise 0
   inputs: HMOX1_rna (activates)
- H2O2_simple_molecule: level 1 if sa116 = 1 and sa124 = 1 and csa17 = 1 or sa115 = 1 and sa124 = 1 and sa118 = 1; otherwise 0
   inputs: PPGEN9_simple_molecule (activates), O2_simple_molecule_mitochondrion (activates), PPO:FAD_complex (activates), COPRO3_simple_molecule_mitochondrion (activates), CPOX (activates)
   Reactome ID: R-HSA-189423.1 Reactome ID: R-HSA-189421.1
- Fe(3+)O(OH)_simple_molecule: level 1 if sa137 = 1 and sa240 = 1 and sa24 = 1 and csa11 = 1; otherwise 0
   inputs: H+_ion_cell (activates), Fe2+_ion_cell (activates), O2_simple_molecule_cell (activates), Ferritin_complex (activates)
   https://identifiers.org/reactome:R-HSA-1562626.1
- TXN_cell (sa366): level 1 if sa364 = 1 and sa524 = 1 or csa69 = 1 and sa524 = 1; otherwise 0
   inputs: TXN_cell (sa364) (activates), Reactive_space_Oxygen_space_Species_simple_molecule (activates), Thioredoxin:TXNIP_complex (activates)
   Reactome ID: R-HSA-1250280.1 Reactome ID: R-HSA-1250253.2
- Heme_simple_molecule_default_compartment: level 1 if sa21 = 1 and sa196 = 1 or sa21 = 1 and sa203 = 1 and sa106 = 1 and sa198 = 1; otherwise 0
   inputs: Heme_simple_molecule_cell (activates), FLVCR1-1 (activates), ATP_simple_molecule (activates), H2O_simple_molecule_cell (activates), ABCG2 (activates)
   Reactome ID: R-HSA-917892.2 Reactome ID: R-HSA-917979.2
- H2O_simple_molecule_default_compartment: level 1 if sa157 = 1 and sa162 = 1 and sa213 = 1 and csa12 = 1 or sa213 = 1 and sa162 = 1 and sa157 = 1 and csa22 = 1; otherwise 0
   inputs: H+_ion_default_compartment (activates), Fe2+_ion_default_compartment (activates), O2_simple_molecule_default_compartment (activates), SLC40A1:CP:Cu2+_complex (activates), SLC40A1:HEPH:Cu2+_complex (activates)
   Reactome ID: R-HSA-917891.2 Reactome ID: R-HSA-917933.2
- CoA-SH_simple_molecule: level 1 if sa65 = 1 and sa68 = 1 and sa57 = 1 and csa5 = 1 and sa23 = 0 and sa20 = 0; otherwise 0
   inputs: SUCC-CoA_simple_molecule (activates), Gly_simple_molecule (activates), H+_ion_mitochondrial_space_matrix (activates), ALAS1:ALAS2_complex (activates), Heme_simple_molecule_mitochondrial_space_matrix (inhibits), Panhematin_drug (inhibits)
   PMID 25446301
   Reactome ID: R-HSA-189442.3
- Ferroptosis_phenotype: level 1 if sa130 = 1; otherwise 0
   inputs: Lipid_space_Peroxide_simple_molecule (activates)
   PMID 30692038, PMID 26794443
- NRF2_phosphorylated_cell: level 1 if (sa190 = 1 or sa526 = 1) and sa6 = 1; otherwise 0
   inputs: NRF2_empty (activates), PKC (activates), CK2 (activates)
   PMID 12198130, PMID 31692987
- Fe2+_ion_cell: level 1 if sa238 = 1 and sa241 = 1 or sa21 = 1 and sa24 = 1 and sa33 = 1 and sa168 = 1 or sa240 = 1 or sa162 = 1 and sa164 = 1; otherwise 0
   inputs: Fe2+_ion_endosome (activates), MCOLN1 (activates), Heme_simple_molecule_cell (activates), O2_simple_molecule_cell (activates), NADPH_simple_molecule (activates), HMOX1_cell_active (activates), Fe2+_ion_cell (activates), Fe2+_ion_default_compartment (activates), SLC11A2 (activates)
   Reactome ID: R-HSA-917936.1 Reactome ID: R-HSA-189398.2 Reactome ID: R-HSA-435349.1
- SLC40A1_rna: level 1 if sa43 = 1; otherwise 0
   inputs: NRF2_phosphorylated_nucleus (activates)
   PMID 30692038
   PMID: 21303654 PMID: 30692038
- Fe3+_ion_default_compartment: level 1 if sa213 = 1 and sa162 = 1 and sa157 = 1 and csa22 = 1 or sa157 = 1 and sa162 = 1 and sa213 = 1 and csa12 = 1; otherwise 0
   inputs: O2_simple_molecule_default_compartment (activates), Fe2+_ion_default_compartment (activates), H+_ion_default_compartment (activates), SLC40A1:HEPH:Cu2+_complex (activates), SLC40A1:CP:Cu2+_complex (activates)
   Reactome ID: R-HSA-917933.2 Reactome ID: R-HSA-917891.2
- FECH: level 1 if sa147 = 1; otherwise 0
   inputs: FECH_rna (activates)
- NLRP3_cell: level 1 if sa367 = 1 or csa72 = 1; otherwise 0
   inputs: NLRP3_rna (activates), NLRP3:SUGT1:HSP90_complex (activates)
   https://identifiers.org/reactome:R-HSA-9603905.2
- NRF2_ubiquitinated: level 1 if csa10 = 1; otherwise 0
   inputs: Ubiquitin_space_Ligase_space_Complex_complex_cell (csa10) (activates)
- IL-18_cell: level 1 if sa463 = 1 and csa93 = 1; otherwise 0
   inputs: proIL-18_cell (sa463) (activates), Caspase-1_space_Tetramer_complex (activates)
   Reactome ID: R-HSA-448703.4
- CASP1_cell (sa382): level 1 if csa78 = 1 and sa381 = 1; otherwise 0
   inputs: NLRP3_space_oligomer:ASC:Caspase1_complex (activates), CTSG (activates)
   Reactome ID: R-HSA-448678.3
- BACH1: level 1 if sa48 = 0; otherwise 0
   inputs: miRNA-155_rna (inhibits)
   PMID 21982894, PMID 28082120
- PRIN9_simple_molecule_mitochondrial_space_matrix: level 1 if sa117 = 1; otherwise 0
   inputs: PRIN9_simple_molecule_mitochondrion (activates)
   Reactome ID: R-HSA-189457.2
- ABCC1: level 1 if sa171 = 1; otherwise 0
   inputs: ORF9c (activates)
- URO3_simple_molecule: level 1 if sa105 = 1 and sa112 = 1; otherwise 0
   inputs: HMBL_simple_molecule (activates), UROS (activates)
   Reactome ID: R-HSA-189488.1
- H+_ion_cell: level 1 if sa72 = 1 and csa14 = 1; otherwise 0
   inputs: dALA_simple_molecule_cell (activates), ALAD:Zn2+_complex (activates)
   Reactome ID: R-HSA-189439.2
- BLVRA_rna: level 1 if sa43 = 1; otherwise 0
   inputs: NRF2_phosphorylated_nucleus (activates)
   PMID 30692038
- Bilirubin_simple_molecule_default_compartment: level 1 if sa32 = 1 and sa39 = 1; otherwise 0
   inputs: Bilirubin_simple_molecule_cell (activates), ABCC1 (activates)
   Reactome ID: R-HSA-9661405.1
- Biliverdin_simple_molecule: level 1 if sa21 = 1 and sa24 = 1 and sa33 = 1 and sa168 = 1; otherwise 0
   inputs: Heme_simple_molecule_cell (activates), O2_simple_molecule_cell (activates), NADPH_simple_molecule (activates), HMOX1_cell_active (activates)
   Reactome ID: R-HSA-189398.2
- dALA_simple_molecule_cell: level 1 if sa69 = 1; otherwise 0
   inputs: dALA_simple_molecule_mitochondrial_space_matrix (activates)
   Reactome ID: R-HSA-189456.2
- NLRP3_cell_active: level 1 if (csa74 = 1 or sa471 = 1 or sa528 = 1 or sa527 = 1 or sa469 = 1 or sa524 = 1 or sa494 = 1 or sa495 = 1) and sa525 = 1; otherwise 0
   inputs: NLRP3_cell (activates), TXNIP:NLRP3_complex (activates), SARS_space_E (activates), PAMPs_phenotype (activates), DAMPs_phenotype (activates), SARS_space_Orf3a (activates), Reactive_space_Oxygen_space_Species_simple_molecule (activates), NLRP3_space_Elicitor_space_Small_space_Molecules_simple_molecule (activates), NLRP3_space_Elicitor_space_Proteins (activates)
   PMID 25770182, PMID 25847972, PMID 26331680, PMID 29789363, PMID 28356568, PMID 28741645
   Elicitor Small Molecules: Reactome ID: R-HSA-1306876.2 Elicitor Proteins: Reactome ID: R-HSA-844440.2
- IL-18_default_compartment: level 1 if sa465 = 1; otherwise 0
   inputs: IL-18_cell (activates)
   Reactome ID: R-HSA-449058.1
- proIL-18_cell (sa461): level 1 if sa463 = 1 and csa93 = 1; otherwise 0
   inputs: proIL-18_cell (sa463) (activates), Caspase-1_space_Tetramer_complex (activates)
   Reactome ID: R-HSA-448703.4
- Transferrin: level 1 if csa31 = 1; otherwise 0
   inputs: TFRC:TF_complex_cell (activates)
   Reactome ID: R-HSA-917839.1
- NRF2_phosphorylated_nucleus: level 1 if sa3 = 1; otherwise 0
   inputs: NRF2_phosphorylated_cell (activates)
   PMID 12198130
- FTL_rna: level 1 if sa43 = 1; otherwise 0
   inputs: NRF2_phosphorylated_nucleus (activates)
   PMID 30692038
- Lipid_space_Peroxide_simple_molecule: level 1 if sa128 = 1 and sa524 = 1; otherwise 0
   inputs: Poly-unsaturated_space_fatty_space_acid_simple_molecule (activates), Reactive_space_Oxygen_space_Species_simple_molecule (activates)
   PMID 30692038, PMID 26794443
- HMOX1_rna: level 1 if csa2 = 1 and csa4 = 0; otherwise 0
   inputs: Nrf2/Maf_complex (activates), BACH1/Maf_complex (inhibits)
   PMID 30692038, PMID 29717933, PMID 31827672, PMID 10473555
- IL-1B_default_compartment: level 1 if sa464 = 1; otherwise 0
   inputs: IL-1B_cell (activates)
   Reactome ID: R-HSA-449058.1
- CASP1_cell (sa383): level 1 if csa78 = 1 and sa381 = 1; otherwise 0
   inputs: NLRP3_space_oligomer:ASC:Caspase1_complex (activates), CTSG (activates)
   Reactome ID: R-HSA-448678.3
- Lipid_space_alcohol_simple_molecule: level 1 if sa130 = 1 and sa167 = 1; otherwise 0
   inputs: Lipid_space_Peroxide_simple_molecule (activates), GPX4 (activates)
   PMID 30692038, PMID 26794443
- FECH_rna: level 1 if sa43 = 1; otherwise 0
   inputs: NRF2_phosphorylated_nucleus (activates)
   PMID 23766848, PMID 30692038

This is 952 (SBML model, repository marinaEM/Hipathia_IFN1_Renin-Angiotensin_analysis).

Organism: Homo sapiens (part 2 of 2)